mediator of RNA polymerase II transcription subunit 26
KEGG ortholog K15169
Symbol: MED26

[Functional classification]
  KEGG Orthology (KO) > Brite Hierarchies > Protein families: genetic information processing > Transcription machinery
  Transcription machinery > Eukaryotic type > RNA polymerase II system > Mediator complex > Other mediators

[Genes in model organisms]
  Homo sapiens (human): MED26
  Mus musculus (house mouse): Med26
  Drosophila melanogaster (fruit fly): MED26
  Rattus norvegicus (rat): Med26
  Danio rerio (zebrafish): crsp7

[References]
  Marr MT 2nd et al. Coactivator cross-talk specifies transcriptional output. Genes Dev 20:1458-69 (2006) doi:10.1101/gad.1418806
